A biodegradation map

This pathway was contributed by Debora Käser, Eawag.

In laboratory batch experiments with activated sludge from a membrane bioreactor, the main transformation product observed was the product of enzymatic hydrolysis of the amide functional group ( Helbling et al., 2010).

The following is a text-format N-isopropyl-4-chlorobenzamide map. Mixed bacterial cultures from activated sludge treatment can initiate the pathway. Follow the links for more information on compounds or reactions. This map is also available in graphic (3k) format.

              N-isopropyl-4-chlorobenzamide
Aerobic mixed culture
from activated sludge treatment
|
| N-isopropyl-4-chlorobenzamide
| hydrolase
|
v 4-Chlorobenzoate

Map: N-isopropyl-4-chlorobenzamide Pathway Map